A KEGG ortholog group

Functional classification
* KEGG Orthology (KO) > Brite Hierarchies > Protein families: genetic information processing > Ubiquitin system
* Enzymes > 2. Transferases > 2.3  Acyltransferases > 2.3.2  Aminoacyltransferases > 2.3.2.27  RING-type E3 ubiquitin transferase
* Ubiquitin system > Ubiquitin ligases (E3) > Single Ring-finger type E3 > Other single Ring-finger type E3

The ortholog described above: E3 ubiquitin-protein ligase RNF130
KEGG ortholog K15701
Symbol: RNF130, GOLIATH
EC: 2.3.2.27

Genes in model organisms
* Homo sapiens (human): RNF130
* Mus musculus (house mouse): Rnf130
* Rattus norvegicus (rat): Rnf130
* Danio rerio (zebrafish): rnf130

References
* Guais A et al. h-Goliath, paralog of GRAIL, is a new E3 ligase protein, expressed in human leukocytes. Gene 374:112-20 (2006) PMID:16549277
